UTP and CTP dephosphorylation I

Organism: Arabidopsis thaliana
Source: AraCyc PMN 17

Identifier: PWY-7185
Pathway class: UTP and CTP Dephosphorylation
Linked pathways: uridine -> pyrimidine ribonucleosides salvage II; cytidine -> pyrimidine ribonucleosides salvage II
References: PMID 16669783

Summary:
Supporting evidence for this pathway in Arabidopsis thaliana col: This pathway is on the list of Accept-If-Predicted Pathways (AIPP) generated for the COMET project, which includes pathways that are present widely throughout the plant kingdom. The AIPP list contains pathways that are automatically accepted if they are predicted for any plant species database. However, AIPP pathways are not automatically imported into databases if they are not predicted by the Pathologic program. Summary from MetaCyc: General Background The de novo pathway of pyrimidine nucleotide synthesis produces only the uridine ribonucleotide UMP. All other ribo- and deoxyribonucleotides have to be derived from that nucleotide. Neither UMP nor UDP can be directly converted to CMP or CDP, respectively. The only uridine-based nucleotide that can be converted to a cytidine-based nucleotide is the triphosphate form UTP. Thus the conversion of uridine-based nucleotides to cytidine-based nucleotides involves the phosphorylation of the de novo-synthesized UMP to UTP and its conversion to CTP (see UTP and CTP de novo biosynthesis). Since the mono- and diphosphate forms are essential for protein and lipid glycosylation reactions (for example, in compounds such as (2R)-CDP-glycerol and CMP-3-deoxy-β-D-manno-octulosonate), nucleotide triphosphates need to be dephosphorylated to the mono- and diphosphate forms. There are many enzymes that catalyze phosphorylation, dephosphorylation, and amination of pyrimidine nucleotides, and these enzymes are often restricted to specific taxonomic groups. Thus, several pathway variants exist in MetaCyc to describe these transformations. About This Pathway This pathway is predicted to occur only in eukaryotes and thermophilic bacteria and archaea, since one of its key enzymes, EC 3.6.1.15, nucleoside-triphosphatase, is not present in mesophilic bacteria (note that in this pathway display, the reactions of this enzyme are actually labeled as [EC 3.6.1.5]). This enzyme removes the terminal phosphate group from nucleoside triphosphates, generating the corresponding diphophates. Even though the enzymes EC 6.3.4.2, CTP synthase, and EC 3.1.3.5, 5′-nucleotidase, have not been studied in plants at this time, they are predicted to function in them [PMID 16669783].

Reactions in order:
1. ATP + UTP + L-glutamine + H2O => 2 H+ + ADP + phosphate + CTP + L-glutamate (EC 6.3.4.2; CTPSYN-RXN)
   enzyme: CTP synthase (glutamine hydrolyzing), encoded by AT3G12670, AT1G30820, AT4G02120, AT2G34890, AT4G20320
2. H2O + CTP => H+ + phosphate + CDP (EC 3.6.1.15; RXN-12195)
   no enzyme is linked to this step in the database
3. CDP + H2O => phosphate + CMP + H+ (EC 3.6.1.6; RXN-12198)
   no enzyme is linked to this step in the database
4. CMP + H2O => cytidine + phosphate (EC 3.1.3.91, 3.1.3.5; RXN-14026)
   no enzyme is linked to this step in the database
5. H2O + UTP => H+ + phosphate + UDP (EC 3.6.1.15; RXN-12196)
   no enzyme is linked to this step in the database
6. UDP + H2O => phosphate + UMP + H+ (EC 3.6.1.6; RXN-12197)
   no enzyme is linked to this step in the database
7. UMP + H2O => uridine + phosphate (EC 3.1.3.5; RXN-14025)
   no enzyme is linked to this step in the database

Genes (19): emb2742, AT1G30820, AT4G02120, AT2G34890, AT4G20320, AT2G38680, AT2G23890, AT4G14930, AT1G75210, AT5G48960, AT1G72880, SAL1, APY1, APY2, AT2G02970, AT1G14250, AT4G19180, AT1G14230, AT1G14240
